2 Acetyl-CoA = CoA + Acetoacetyl-CoA ( Lysine degradation )
Source: INOH, through Pathway Commons. Organism: Homo sapiens.
Genes (2): ACAT1, ACAT2
Small molecules (3): acetoacetyl-CoA; acetyl-CoA; coenzyme A
The pairs below are inferred automatically from reactions and complexes. Any citations are for those, not for the pair itself. Where INOH names a whole class, such as kinases, every member is listed, tested or not.

Relations between its molecules:
Each of acetoacetyl-CoA, coenzyme A, acetyl-CoA is consumed under control of ACAT1, ACAT2.
Each of acetoacetyl-CoA, coenzyme A is used to produce acetyl-CoA.
acetyl-CoA is used to produce acetoacetyl-CoA, coenzyme A.
Each of ACAT1, ACAT2 controls production of acetoacetyl-CoA, acetyl-CoA, coenzyme A.
acetoacetyl-CoA reacts with coenzyme A.